Relations of Homo sapiens RTN4RL2 in Comparative Toxicogenomics Database, through Pathway Commons

RTN4RL2 is affected by N(alpha)-methyl-L-tryptophan [PMID 31054353]; Resveratrol [PMID 23557933]; bisphenol A [PMID 27685785, 31601247, 32156529, 34947998]; butyric acid [PMID 34581912]; cisplatin [PMID 27392435]; diazinon [PMID 22964155]; dicrotophos [PMID 28302478]; lead(0) [PMID 22313790]; ribonucleotide; urethane [PMID 28818685].